# N-acetyl-β-neuraminate lyase / N-acetylneuraminate lyase (N-acetylneuraminate lyase, nanA, UniProt P0A6L4)

Organism: Escherichia coli K-12
EC: 4.1.3.3
Copies in the complex: 4

## Reactions catalysed
N-Acetylneuraminic acid => Pyruvic acid + N-Acetylmannosamine

## Function
Involved in catalytic activity. Catalyzes the cleavage of N-acetylneuraminic acid (sialic acid) to form pyruvate and N-acetylmannosamine via a Schiff base intermediate.